MNXR199968: reaction in the MetaNetX namespace

Reaction: 2,3-dihydroxybenzoyl-[MxcF aryl-carrier protein] + L-lysyl-[MxcG non-ribosomal peptide synthase] = a holo-[MxcF aryl-carrier protein] + N6-(2,3-dihydsroxybenzoyl)-L-lysyl-[MxcG non-ribosomal peptide synthase] + H(+)
Mass and charge balanced.
Compounds:
- 2,3-dihydroxybenzoyl-[MxcF aryl-carrier protein] (MNXM1562606; metacycM:23-DHB-MxcF), C21H29N3O11PS*2, charge -1, SMILES [*]N[C@@H](COP(=O)([O-])OCC(C)(C)[C@@H](O)C(=O)NCCC(=O)NCCSC(=O)C1=CC=CC(O)=C1O)C([*])=O
- L-lysyl-[MxcG non-ribosomal peptide synthase] (MNXM1562965; metacycM:Lysyl-MxcG), C20H39N5O9PS*2, charge 1, SMILES [*]N[C@@H](COP(=O)([O-])OCC(C)(C)[C@@H](O)C(=O)NCCC(=O)NCCSC(=O)[C@@H]([NH3+])CCCC[NH3+])C([*])=O
- a holo-[MxcF aryl-carrier protein] (MNXM1563000; metacycM:MxcF), C14H25N3O8PS*2, charge -1, SMILES [*]N[C@@H](COP(=O)([O-])OCC(C)(C)[C@@H](O)C(=O)NCCC(=O)NCCS)C([*])=O
- N6-(2,3-dihydsroxybenzoyl)-L-lysyl-[MxcG non-ribosomal peptide synthase] (MNXM1563003; metacycM:N-23-DHB-Lysyl-MxcG), C27H42N5O12PS*2, charge 0, SMILES [*]N[C@@H](COP(=O)([O-])OCC(C)(C)[C@@H](O)C(=O)NCCC(=O)NCCSC(=O)[C@@H]([NH3+])CCCCNC(=O)C1=CC=CC(O)=C1O)C([*])=O
- H(+) (MNXM1; mnx:PROTON), H, charge 1, SMILES [H+]

The same reaction in each source database:
- MetaCyc RXN-23316: 2,3-dihydroxybenzoyl-[MxcF aryl-carrier protein] + L-lysyl-[MxcG non-ribosomal peptide synthase] => N6-(2,3-dihydsroxybenzoyl)-L-lysyl-[MxcG non-ribosomal peptide synthase] + a holo-[MxcF aryl-carrier protein] + H+
